persistent, cytotoxicity (pleura or peritoneum) leads to Increase, Oxidative Stress
Key event relationship 3261, AOP-Wiki
Upstream event: persistent, cytotoxicity (pleura or peritoneum)
Downstream event: Increase, Oxidative Stress

Part of:
- Chronic cytotoxicity of the serous membrane leading to pleural/peritoneal mesotheliomas in the rat. (AOP 171)